# Ethylphenidate
KEGG compound C22752
Also called: Ethyl 2-phenyl-2-(piperidin-2-yl)acetate

[Properties]
  Formula: C15H21NO2
  Exact mass: 247.1572
  Mol weight: 247.3327

[Classification]
  Narcotics and psychotropics in Japan [br08308.html] > Narcotics by Cabinet Order Article 1 (157 substances)

[Cross-references]
  CAS: 57413-43-1
